Menazon
KEGG compound C19006

[Properties]
Formula: C6H12N5O2PS2
Exact mass: 281.017
Mol weight: 281.2955

[Classification]
Pesticides > Obsolete pesticides > Insecticides > Organophosphorus insecticides

[Cross-references]
CAS: 78-57-9
PubChem: 124489678
ChEBI: 82140
